MF59 oil emulsion
Homo sapiens, Comparative Toxicogenomics Database, MeSH C089950

MF59 oil emulsion results in increased secretion of protein:
- CCL2, CCL3, CCL4, CCL5, CXCL8, IL1RN (PMID 18390722)

MF59 oil emulsion results in increased expression of protein:
- CCR7, CD83, CD86 (PMID 18390722)

MF59 oil emulsion results in decreased expression of protein:
- CD14 (PMID 18390722)

Interactions in context:
- MF59 oil emulsion promotes the reaction [[CSF2 protein co-treated with IL4 protein] results in increased expression of CCR7 protein] (PMID 18390722)
- MF59 oil emulsion promotes the reaction [[CSF2 protein co-treated with IL4 protein] results in decreased expression of CD14 protein] (PMID 18390722)
- MF59 oil emulsion promotes the reaction [CSF2 protein results in decreased expression of CD14 protein] (PMID 18390722)
- MF59 oil emulsion inhibits the reaction [[CSF2 protein co-treated with IL4 protein] results in increased expression of CD1A protein] (PMID 18390722)
- MF59 oil emulsion inhibits the reaction [[CSF2 protein co-treated with IL4 protein] results in increased expression of CD80 protein] (PMID 18390722)
- MF59 oil emulsion promotes the reaction [[CSF2 protein co-treated with IL4 protein] results in increased expression of CD83 protein] (PMID 18390722)
- MF59 oil emulsion promotes the reaction [[CSF2 protein co-treated with IL4 protein] results in increased expression of CD86 protein] (PMID 18390722)
- MF59 oil emulsion promotes the reaction [CSF2 protein results in increased expression of CD86 protein] (PMID 18390722)
- MF59 oil emulsion promotes the reaction [[CSF2 protein co-treated with IL4 protein] results in increased expression of TFRC protein] (PMID 18390722)
